EC 2.5.1.58: protein farnesyltransferase (BRENDA) (part 1 of 11)
Reaction: farnesyl diphosphate + protein-cysteine = S-farnesyl protein + diphosphate
Class: Transferases > Transferring alkyl or aryl groups, other than methyl groups > Transferring alkyl or aryl groups, other than methyl groups (only sub-subclass identified to date)
Synonyms: AfFTase, CAAX farnesyltransferase, EhFT, farnesyl protein transferase, farnesyltransferase, farnesyltransferase ternary complex part II, farnesyltransferase, farnesyl pyrophosphate-protein, farnesyltransferase, protein, FPT, fptase, FTase, hFTase, Pf-PFT, PfPFT, PFT, PFTase, prenyl transferase, prenylprotein transferase, prenyltransferase, protein cysteine farnesyltransferase, protein farnesyl transferase, protein farnesyltransferase, protein prenyltransferase, protein-farnesyltransferase, R-PFT, RAS farnesyltransferase, Ras protein farnesyltransferase, rFPTase, rFTase, rPFTase, TbFTase, yPFTase

Casey, P.J.; Seabra, M.C. Protein prenyltransferases (1996), J. Biol. Chem., 271, 5289-5292.
Organisms: Saccharomyces cerevisiae
Reaction and mechanism: farnesyl diphosphate + protein-cysteine = S-farnesyl protein + diphosphate (kinetic mechanism); farnesyl diphosphate + protein-cysteine = S-farnesyl protein + diphosphate (enzyme constitutes the protein prenyltransferase family of enzymes); farnesyl diphosphate + protein-cysteine = S-farnesyl protein + diphosphate (farnesyl diphosphate binds the enzyme in a two step process that may involve an enzyme conformational change, the enzyme-substrate complex then rapidly reacts with the peptide substrate to form a product, and product release is the rate-limiting step in catalysis)
Natural substrates and products: farnesyl diphosphate + protein-cysteine -> S-farnesyl protein + diphosphate
Substrates and products: farnesyl diphosphate + protein-cysteine -> diphosphate + S-farnesyl protein (prenylation, farnesylation, substrates are Ras, nuclear lamins, transducin gamma subunit, protein substrate motif: Cys-aliphatic-aliphatic-X, X: M, S, Q, A, F)
Metals and ions: Mg2+ (required); Zn2+ (required)
Subunits: heterodimer (alpha,beta, 1 * 48000 + 1 * 46000)
Molecular weight: 46000 Da (alpha,beta, 1 * 48000 + 1 * 46000); 48000 Da (alpha,beta, 1 * 48000 + 1 * 46000)
Application: medicine (evidence that inhibitors of enzyme could be effective therapeutic agents in treatment of many human cancers)

Furfine, E.S; Leban, J.J.; Landavazo, A.; Moomaw, J.F.; Casey, P.J. Protein farnesyltransferase: kinetics of farnesyl pyrophosphate binding and product release (1995), Biochemistry, 34, 6857-6862.
Organisms: Rattus norvegicus
Reaction and mechanism: farnesyl diphosphate + protein-cysteine = S-farnesyl protein + diphosphate (kinetic mechanism); farnesyl diphosphate + protein-cysteine = S-farnesyl protein + diphosphate (farnesyl diphosphate binds the enzyme in a two step process that may involve an enzyme conformational change, the enzyme-substrate complex then rapidly reacts with the peptide substrate to form a product, and product release is the rate-limiting step in catalysis)
Natural substrates and products: farnesyl diphosphate + protein-cysteine -> S-farnesyl protein + diphosphate
Substrates and products: farnesyl diphosphate + protein-cysteine => diphosphate + S-farnesyl protein (prenylation, farnesylation, substrates are Ras, nuclear lamins, transducin gamma subunit, protein substrate motif: Cys-aliphatic-aliphatic-X, X: M, S, Q, A, F)
Application: medicine (prime target for development of anticancer therapeutics)

Long, S.B.; Casey, P.J.; Beese, L.S. Cocrystal structure of protein farnesyltransferase complexed with a farnesyl diphosphate substrate (1998), Biochemistry, 37, 9612-9618.
Organisms: Rattus norvegicus
Natural substrates and products: farnesyl diphosphate + protein-cysteine -> S-farnesyl protein + diphosphate (process required for the transforming activity of oncogenic variants of Ras, making enzyme a prime target for anticancer therapeutics); farnesyl diphosphate + protein-cysteine -> S-farnesyl protein + diphosphate (process necessary for the subcellular localisation of substrate to the plasma membrane); farnesyl diphosphate + protein-cysteine -> S-farnesyl protein + diphosphate (enzyme responsible for catalysing isoprene lipid modifications)
Substrates and products: farnesyl diphosphate + protein-cysteine -> diphosphate + S-farnesyl protein (posttranslational lipid modification in which a 15-carbon farnesyl isoprenoid is linked via a thioether bond to specific cysteine residues of proteins, the reactive cysteine is located in the C-terminal Ca1a2X motif in which C is the modified cysteine, a1 and a2 are often an aliphatic residue, and X is Ser, Met, Ala or Gln); farnesyl diphosphate + protein-cysteine -> diphosphate + S-farnesyl protein (substrates are cellular proteins such as Ras at a cysteine residue near their carboxy-terminus)
Metals and ions: Zn2+ (required)
Crystal structure: the isoprenoid moiety of farnsyl diphophate binds in an extended conformation in a hydrophobic cavity of the beta-subunit of the enzyme, and the diphosphate moiety binds to a positively charged cleft at the top of this cavity near the subunit interface
Cloning: enzyme produced using an Sf9 cell overexpression
Application: medicine (evidence that inhibitors of enzyme could be effective therapeutic agents in treatment of many human cancers); medicine (prime target for development of anticancer therapeutics)

Micali, E.; Chehade, K.A.; Isaacs, R.J.; Andres, D.A.; Spielmann, H.P. Protein farnesyltransferase isoprenoid substrate discrimination is dependent on isoprene double bonds and branched methyl groups (2001), Biochemistry, 40, 12254-12265.
Organisms: Rattus norvegicus
Reaction and mechanism: farnesyl diphosphate + protein-cysteine = S-farnesyl protein + diphosphate (kinetic mechanism)
Natural substrates and products: farnesyl diphosphate + protein-cysteine -> S-farnesyl protein + diphosphate (process required for the transforming activity of oncogenic variants of Ras, making enzyme a prime target for anticancer therapeutics); farnesyl diphosphate + protein-cysteine -> S-farnesyl protein + diphosphate (process necessary for the subcellular localisation of substrate to the plasma membrane); farnesyl diphosphate + protein-cysteine -> S-farnesyl protein + diphosphate (enzyme responsible for catalysing isoprene lipid modifications); farnesyl diphosphate + protein-cysteine -> S-farnesyl protein + diphosphate (A series of steps modifies the C-terminus of Ras. Enzyme catalyses the first of these steps by transferring the farnesyl group from farnesyl diphosphates to the cysteine side chain in the CAAX sequence motif at the C-terminus of Ras)
Substrates and products: 10-benzyloxy-3-methyl-2-decen-1-ol-diphosphate + N-dansyl-Gly-Cys-Val-Leu-Ser -> diphosphate + N-dansyl-Gly-S-(10-benzyloxy-3-methyl-2-decenyl)-Cys-Val-Leu-Ser; 6-benzyloxy-3-methyl-2-hexen-1-ol-diphosphate + N-dansyl-Gly-Cys-Val-Leu-Ser -> diphosphate + N-dansyl-Gly-S-(6-benzyloxy-3-methyl-2-hexenyl)-Cys-Val-Leu-Ser; 7-benzyloxy-3-methyl-2-hepten-1-ol-diphosphate + N-dansyl-Gly-Cys-Val-Leu-Ser -> diphosphate + N-dansyl-Gly-S-(7-benzyloxy-3-methyl-2-heptenyl)-Cys-Val-Leu-Ser; 8-benzyloxy-3-methyl-2-octen-1-ol-diphosphate + N-dansyl-Gly-Cys-Val-Leu-Ser -> diphosphate + N-dansyl-Gly-S-(8-benzyloxy-3-methyl-2-octenyl)-Cys-Val-Leu-Ser; 9-benzyloxy-3-methyl-2-nonen-1-ol-diphosphate + N-dansyl-Gly-Cys-Val-Leu-Ser -> diphosphate + N-dansyl-Gly-S-(9-benzyloxy-3-methyl-2-nonenyl)-Cys-Val-Leu-Ser; farnesyl diphosphate + N-dansyl-Gly-Cys-Val-Leu-Ser -> diphosphate + N-dansyl-Gly-S-farnesyl-Cys-Val-Leu-Ser (the best substrate); farnesyl diphosphate + protein-cysteine -> diphosphate + S-farnesyl protein (posttranslational lipid modification in which a 15-carbon farnesyl isoprenoid is linked via a thioether bond to specific cysteine residues of proteins, the reactive cysteine is located in the C-terminal Ca1a2X motif in which C is the modified cysteine, a1 and a2 are often an aliphatic residue, and X is Ser, Met, Ala or Gln); geranylgeranyl diphosphate + N-dansyl-Gly-Cys-Val-Leu-Ser -> diphosphate + N-dansyl-Gly-S-geranylgeranyl-Cys-Val-Leu-Ser; geranylgeranyl diphosphate + protein-cysteine -> diphosphate + S-geranylgeranylcysteinyl protein; not: geranylgeranyl diphosphate
Metals and ions: Mg2+ (required); Mg2+ (appears to coordinate the diphosphate moiety of farnesyl diphosphate); Zn2+ (required)
KM: correlation between Km and analogue hydrophobicity and length; 0.046 mM for farnesyl diphosphate; 0.056 mM for 8-benzyloxy-3-methyl-2-octen-1-ol-diphosphate; 0.089 mM for 10-benzyloxy-3-methyl-2-decen-1-ol-diphosphate; 0.091 mM for 9-benzyloxy-3-methyl-2-nonen-1-ol-diphosphate; 0.13 mM for 7-benzyloxy-3-methyl-2-hepten-1-ol-diphosphate; 0.45 mM for geranylgeranyl diphosphate; 0.89 mM for 6-benzyloxy-3-methyl-2-hexen-1-ol-diphosphate
kcat: 0.84 s-1 for 7-benzyloxy-3-methyl-2-hepten-1-ol-diphosphate; 15 s-1 for geranylgeranyl diphosphate; 25 s-1 for 10-benzyloxy-3-methyl-2-decen-1-ol-diphosphate; 27 s-1 for 8-benzyloxy-3-methyl-2-octen-1-ol-diphosphate; 43 s-1 for 9-benzyloxy-3-methyl-2-nonen-1-ol-diphosphate; 44 s-1 for 6-benzyloxy-3-methyl-2-hexen-1-ol-diphosphate; 100 s-1 for farnesyl diphosphate
Crystal structure: X-ray crystal structure, modelling indicates that geranylgeranyl diphosphate adopts a different conformation than the farnesyl chain of farnesyl diphosphate
Cloning: expression in Escherichia coli
Application: medicine (evidence that inhibitors of enzyme could be effective therapeutic agents in treatment of many human cancers); medicine (prime target for development of anticancer therapeutics)

Long, S.B.; Casey, P.J.; Beese, L.S. Reaction path of protein farnesyltransferase at atomic resolution (2002), Nature, 419, 645-650.
Organisms: Rattus norvegicus
Reaction and mechanism: farnesyl diphosphate + protein-cysteine = S-farnesyl protein + diphosphate (kinetic mechanism); farnesyl diphosphate + protein-cysteine = S-farnesyl protein + diphosphate (enzyme constitutes the protein prenyltransferase family of enzymes)
Natural substrates and products: farnesyl diphosphate + protein-cysteine -> S-farnesyl protein + diphosphate (process required for the transforming activity of oncogenic variants of Ras, making enzyme a prime target for anticancer therapeutics); farnesyl diphosphate + protein-cysteine -> S-farnesyl protein + diphosphate (process necessary for the subcellular localisation of substrate to the plasma membrane)
Substrates and products: farnesyl diphosphate + protein-cysteine -> diphosphate + S-farnesyl protein (posttranslational lipid modification in which a 15-carbon farnesyl isoprenoid is linked via a thioether bond to specific cysteine residues of proteins, the reactive cysteine is located in the C-terminal Ca1a2X motif in which C is the modified cysteine, a1 and a2 are often an aliphatic residue, and X is Ser, Met, Ala or Gln)
Metals and ions: Mg2+ (required); Zn2+ (the zinc ion activates the cysteine thiolate for nucleophilic attack on the C1 atom of the farnesyl diphosphate substrate)
Inhibitors (-): two primary modes of inhibition: blocking the peptide substrate site and blocking the exit groove
Crystal structure: two crystal structures of enzyme complex: one containing farnesylated Ras peptide product alone and a complex that contains both the farnesylated peptide and an additional farnesyl diphosphate substrate
Cloning: enzyme produced using an Sf9 cell overexpression
Application: medicine (evidence that inhibitors of enzyme could be effective therapeutic agents in treatment of many human cancers); medicine (prime target for development of anticancer therapeutics)

Chen, W.J.; Moomaw, J.F.; Overton, L.; Kost, T.A.; Casey, P.J. High level expression of mammalian protein farnesyltransferase in a baculovirus system (1993), J. Biol. Chem., 286, 9675-9680.
Organisms: Rattus norvegicus
Substrates and products: farnesyl diphosphate + protein-cysteine -> diphosphate + S-farnesyl protein (prenylation, farnesylation, substrates are Ras, nuclear lamins, transducin gamma subunit, protein substrate motif: Cys-aliphatic-aliphatic-X, X: M, S, Q, A, F)
Metals and ions: Co2+; not: Ca2+; Zn2+ (zinc metalloenzyme); Zn2+ (enzyme contains a stoichiometric amount of zinc)
Activators (+): infection of Sf9 cells with the recombinant baculovirus containing DNA sequences encoding both enzyme activity results in a dramatic enhancement of enzyme activity
Inhibitors (-): Cys-Val-Phe-Met; hexapeptide containing a switch of leucine for methionine at the COOH terminus or a switch of cysteine for serine at the prenylation site is essentially inactive in competing for enzyme activity
Specific activity: 0.0085 µmol/min/mg
Source tissue: brain
Subunits: heterodimer (SDS-PAGE); heterodimer (alpha,beta, 1 * 48000 + 1 * 46000)
Molecular weight: 46000 Da (alpha,beta, 1 * 48000 + 1 * 46000); 48000 Da (alpha,beta, 1 * 48000 + 1 * 46000)
Organic solvents: EDTA-treatment decreases activity
Cloning: coexpression of alpha and beta subunits of enzyme by Sf9 cells infected with a recombinant baculovirus
Purification: from recombinant baculovirus-infected Sf9 cells

Park, H.W.; Beese, L.S. Protein farnesyltransferase (1997), Curr. Opin. Struct. Biol., 7, 873-880.
Organisms: Homo sapiens, Rattus norvegicus, Saccharomyces cerevisiae
Reaction and mechanism: farnesyl diphosphate + protein-cysteine = S-farnesyl protein + diphosphate (farnesyl diphosphate binds exclusively to the beta subunit) [Rattus norvegicus]
Natural substrates and products: farnesyl diphosphate + protein-cysteine -> S-farnesyl protein + diphosphate (process required for the transforming activity of oncogenic variants of Ras, making enzyme a prime target for anticancer therapeutics) [Homo sapiens, Rattus norvegicus, Saccharomyces cerevisiae]; farnesyl diphosphate + protein-cysteine -> S-farnesyl protein + diphosphate (process necessary for the subcellular localisation of substrate to the plasma membrane) [Homo sapiens, Rattus norvegicus, Saccharomyces cerevisiae]; farnesyl diphosphate + protein-cysteine -> S-farnesyl protein + diphosphate (enzyme responsible for catalysing isoprene lipid modifications) [Rattus norvegicus]
Substrates and products: farnesyl diphosphate + protein-cysteine -> diphosphate + S-farnesyl protein [Homo sapiens, Saccharomyces cerevisiae]; farnesyl diphosphate + protein-cysteine -> diphosphate + S-farnesyl protein (posttranslational lipid modification in which a 15-carbon farnesyl isoprenoid is linked via a thioether bond to specific cysteine residues of proteins, the reactive cysteine is located in the C-terminal Ca1a2X motif in which C is the modified cysteine, a1 and a2 are often an aliphatic residue, and X is Ser, Met, Ala or Gln) [Rattus norvegicus]; although farnesyl diphosphate and geranylgeranyl diphosphate bind competitively, the geranyl geranyl diphosphate is not transferred efficiently to the protein substrate by enzyme [Rattus norvegicus]; not: geranylgeranyl diphosphate [Rattus norvegicus]
Metals and ions: Co2+ (evidence for a catalytically relevant interaction between the metal ion and the protein substrate in the enzyme) [Rattus norvegicus]; Zn2+ (required) [Rattus norvegicus, Saccharomyces cerevisiae]; Zn2+ (zinc ion is coordinated by three residues in the beta subunit: Asp-297, Cys-299, and H-362 and a water molecule) [Rattus norvegicus]; Zn2+ (a single zinc ion bound to the beta subunit, near the subunit interface, which marks the location of the active site) [Homo sapiens]
Variants: C309A (lower kcat than the wild-type enzyme) [Saccharomyces cerevisiae]; D109N (loss of affinity of the enzyme for its protein substrate) [Saccharomyces cerevisiae]; D200N (decrease of protein substrate affinity without affecting the affinity for farnesyl diphosphate substrates) [Homo sapiens]; D307A (lower kcat than the wild-type enzyme) [Saccharomyces cerevisiae]; E256A (130fold higher Km for the farnesyl diphosphate substrate) [Saccharomyces cerevisiae]; G249V (decrease in the affinity of both protein and farnesyl diphosphate substrates) [Homo sapiens]; G259V (loss of affinity of the enzyme for its protein substrate) [Saccharomyces cerevisiae]; G328S (loss of affinity of the enzyme for its protein substrate) [Saccharomyces cerevisiae]; G349S (decrease of protein substrate affinity without affecting the affinity for farnesyl diphosphate substrates) [Homo sapiens]; H363A (lower kcat than the wild-type enzyme) [Saccharomyces cerevisiae]; K164N (mutation abolishes enzyme activity) [Rattus norvegicus]; H248beta, R291beta, K294beta, W303beta involved with the binding and utilization of the farnesyl diphophate substrate, mutations in R202beta affect the binding of the protein substrate [Homo sapiens]; N199D (mutation reduces enzyme activity) [Rattus norvegicus]; R172E (mutation reduces enzyme activity) [Rattus norvegicus]; R211Q (lower kcat than the wild-type enzyme) [Saccharomyces cerevisiae]; W203H (mutation reduces enzyme activity) [Rattus norvegicus]; Y166F (mutation reduces enzyme activity) [Rattus norvegicus]; Y310F (lower kcat than the wild-type enzyme) [Saccharomyces cerevisiae]
Subunits: heterodimer [Homo sapiens]; heterodimer (alpha,beta, 1 * 48000 + 1 * 46000) [Rattus norvegicus, Saccharomyces cerevisiae]; the secondary structures of alpha subunit include 15 alpha helices, three short 3,10 helices and a beta strand, the beta subunit contains 14 alpha helices, seven short 3,10 helices and three beta strands [Rattus norvegicus]
Molecular weight: 46000 Da (alpha,beta, 1 * 48000 + 1 * 46000) [Rattus norvegicus, Saccharomyces cerevisiae]; 48000 Da (alpha,beta, 1 * 48000 + 1 * 46000) [Rattus norvegicus, Saccharomyces cerevisiae]
Stability: the heterodimer cannot be dissociated unless it is denaturated, and each individual subunit appears to be unstable in solution, the number of hydrogen bonds found in the enzyme subunit interface may explain the unusual stability of the heterodimer [Rattus norvegicus]
Application: medicine (evidence that inhibitors of enzyme could be effective therapeutic agents in treatment of many human cancers) [Homo sapiens, Rattus norvegicus, Saccharomyces cerevisiae]; medicine (prime target for development of anticancer therapeutics) [Homo sapiens, Rattus norvegicus]

Okolotowicz, K.J.; Lee, W.J.; Hartman, R.F.; Kim, A.Y.; Ottersberg, S.R.; Robinson, D.E., Jr.; Lefler, S.R.; Rose, S.D. Inactivation of protein farnesyltransferase by active-site-targeted dicarbonyl compounds (2001), Arch. Pharm., 334, 194-202.
Organisms: Homo sapiens
Natural substrates and products: farnesyl diphosphate + protein-cysteine -> S-farnesyl protein + diphosphate (process required for the transforming activity of oncogenic variants of Ras, making enzyme a prime target for anticancer therapeutics); farnesyl diphosphate + protein-cysteine -> S-farnesyl protein + diphosphate (process necessary for the subcellular localisation of substrate to the plasma membrane)
Substrates and products: farnesyl diphosphate + protein-cysteine -> diphosphate + S-farnesyl protein
Inhibitors (-): (+)-6-(camphorquinone-10-sulfonamido)-hexanoic acid; (-)-6-(camphorquinone-10-sulfonamido)-hexanoic acid; 2-oxododecanal; 4,4-(biphenyldiglyoxaldehyde); 5,9,13-trimethyl-8,12-tetradecadiene-2,3-dione (0.093 mM causes a 94% reduction in enzyme activity after 30 min); 5,9-dimethyl-8-decene-2,3-dione (0.017 mM causes a 62% reduction in enzyme activity after 30 min); dehydrascorbic acid 6-palmitate; higher concentrations of the alpha-dicarbonyl compound results in more rapid and more extensive inactivation; Phenylglyoxal
Application: medicine (prime target for development of anticancer therapeutics)

Caplin, B.E.; Hettich, L.A.; Marshall, M.S. Substrate characterization of the Saccharomyces cerevisiae protein farnesyltransferase and type-I protein geranylgeranyltransferase (1994), Biochim. Biophys. Acta, 1205, 39-48.
Organisms: Saccharomyces cerevisiae
Reaction and mechanism: farnesyl diphosphate + protein-cysteine = S-farnesyl protein + diphosphate (enzyme constitutes the protein prenyltransferase family of enzymes); farnesyl diphosphate + protein-cysteine = S-farnesyl protein + diphosphate (The enzyme preferentially farnesylates CaaX sequences ending in methionine, cysteine or serine. Enzyme also attaches geranylgeraniol to some CaaX sequences ending in methionine, leucine and cysteine. Substrate overlap may occur between the Saccharomyces cerevisae farnesyl transferase and geranylgeranyltransferase types I in vivo)
Natural substrates and products: farnesyl diphosphate + protein-cysteine -> S-farnesyl protein + diphosphate (process required for the transforming activity of oncogenic variants of Ras, making enzyme a prime target for anticancer therapeutics); farnesyl diphosphate + protein-cysteine -> S-farnesyl protein + diphosphate (process necessary for the subcellular localisation of substrate to the plasma membrane)
Substrates and products: farnesyl diphosphate + protein-cysteine -> diphosphate + S-farnesyl protein (preferred CaaX-substrate: CAIM)
Metals and ions: Mg2+ (required); Zn2+ (required)
pH optimum: 7.9
Cloning: expression in Escherichia coli
Purification: recombinant enzyme
Application: medicine (evidence that inhibitors of enzyme could be effective therapeutic agents in treatment of many human cancers)

Ibrahim, M.; Azzouz, N.; Gerold, P.; Schwarz, R.T. Identification and characterisation of Toxoplasma gondii protein farnesyltransferase (2001), Int. J. Parasitol., 31, 1489-1497.
Organisms: Homo sapiens, Toxoplasma gondii
Protein: mammalian HeLa cells [Homo sapiens]; tachyzoites of the RH strain were grown and maintained in Cercopithecus aethiops kidney cells [Toxoplasma gondii]
Natural substrates and products: farnesyl diphosphate + protein-cysteine -> S-farnesyl protein + diphosphate (enzyme responsible for catalysing isoprene lipid modifications) [Toxoplasma gondii]
Substrates and products: farnesyl diphosphate + protein-cysteine -> diphosphate + S-farnesyl protein [Homo sapiens]; farnesyl diphosphate + protein-cysteine -> diphosphate + S-farnesyl protein (substrate: Biotin lamin-B protein) [Toxoplasma gondii]
Metals and ions: Mg2+ (required) [Toxoplasma gondii]; not: Ca2+ [Toxoplasma gondii]; Zn2+ (required) [Toxoplasma gondii]; Zn2+ (optimal activity in the presence of 0.025 mM) [Homo sapiens, Toxoplasma gondii]
Inhibitors (-): farnesyltransferase inhibitors I and II (peptidomimemtic inhibitors, inhibitor I: 50% inhibition at 270 nM, inhibitor II: 50% inhibition at 0.97 nM) [Toxoplasma gondii]; KTSCVAM (40% inhibition of farnesylation in Toxoplasma gondii, 100% inhibition of enzyme in HeLa cells) [Homo sapiens, Toxoplasma gondii]; KTSCVFM (80% inhibition of farnesylation in Toxoplasma gondii and 80% inhibition of enzyme in HeLa cells) [Homo sapiens, Toxoplasma gondii]; KTSCVIA (50% inhibition of farnesylation in Toxoplasma gondii and no inhibition of enzyme in HeLa cells) [Homo sapiens, Toxoplasma gondii]; KTSCVIF (no inhibition of farnesylation in Toxoplasma gondii, 80% inhibition of enzyme in HeLa cells) [Homo sapiens, Toxoplasma gondii]; KTSSVIM (80% inhibition of farnesylation in Toxoplasma gondii, 100% inhibition of enzyme in HeLa cells) [Homo sapiens, Toxoplasma gondii]; not: KTSSVIM [Homo sapiens, Toxoplasma gondii]
pH optimum: 8 [Toxoplasma gondii]
pH range: 6-8.4 (pH 6.0 and pH .4: about 80% of maximal activity, the enzyme activity is completely abolished at pH 4.0) [Toxoplasma gondii]
Temperature optimum: 36 °C [Toxoplasma gondii]
pH stability: 4 (the enzyme activity completely abolishes) [Toxoplasma gondii]
Application: medicine (prime target for development of anticancer therapeutics) [Homo sapiens, Toxoplasma gondii]; medicine (possibility of development of specific inhibitors for parasitic protozoa) [Homo sapiens]

Yokoyama, K.; Trobridge, P.; Buckner, F.S.; Van Voorhis, W.C.; Stuart, K.D.; Gelb, M.H. Protein farnesyltransferase from Trypanosoma brucei. A heterodimer of 61- and 65-kDa subunits as a new target for antiparasite therapeutics (1998), J. Biol. Chem., 273, 26497-26505.
Organisms: Rattus norvegicus, Trypanosoma brucei brucei, Trypanosoma brucei brucei EATRO 140
Protein: EATRO 140 [Trypanosoma brucei brucei, Trypanosoma brucei brucei EATRO 140]
Substrates and products: farnesyl diphosphate + protein-cysteine -> diphosphate + S-farnesyl protein (Ha-Ras-CVLS, which is a good substrate for mammalian enzyme, not farnesylated by the parasite enzyme, only the mammalian enzyme substrate RAS1-CVIM farnesylated by parasite enzyme) [Rattus norvegicus, Trypanosoma brucei brucei, Trypanosoma brucei brucei EATRO 140]; farnesyl diphosphate + protein-cysteine -> diphosphate + S-farnesyl protein (prenylation, farnesylation, substrates are Ras, nuclear lamins, transducin gamma subunit, protein substrate motif: Cys-aliphatic-aliphatic-X, X: M, S, Q, A, F) [Rattus norvegicus]; farnesyl diphosphate + Ras-Cys-Val-Ile-Met -> diphosphate + Ras-S-farnesyl-Cys-Val-Ile-Met [Rattus norvegicus, Trypanosoma brucei brucei, Trypanosoma brucei brucei EATRO 140]
Inhibitors (-): FTI-276 (about 2fold more potent on parasite enzyme than on mammalian enzyme) [Rattus norvegicus, Trypanosoma brucei brucei]; FTI-277 (inhibition with potencies 10fold higher on parasite enzyme than on mammalian enzyme, however growth of bloodstream Trypanosoma brucei completely inhibited with 0.001 mM) [Rattus norvegicus, Trypanosoma brucei brucei]; GGTI-297 (inhibition with potencies 10fold higher on parasite enzyme than on mammalian enzyme) [Rattus norvegicus, Trypanosoma brucei brucei]; GGTI-298 (inhibition with potencies 10fold higher on parasite enzyme than on mammalian enzyme, however growth of bloodstream Trypanosoma brucei cmpletely inhibited with 0.005 mM) [Rattus norvegicus, Trypanosoma brucei brucei]; L-745,631 (similarly potent on parasite enzyme and on mammalian enzyme) [Rattus norvegicus, Trypanosoma brucei brucei]; SCH-44342 (2 orders of magnitude less potent on parasite enzyme than on mammalian enzyme) [Rattus norvegicus, Trypanosoma brucei brucei]
Specific activity: 13.5 µmol/min/mg [Trypanosoma brucei brucei]
Source tissue: procyclic form [Trypanosoma brucei brucei]
Subunits: heterodimer [Rattus norvegicus]; heterodimer (alpha,beta, 1 * 61000 + 1 * 65000, SDS-PAGE) [Trypanosoma brucei brucei]
Molecular weight: 61000 Da (alpha,beta, 1 * 61000 + 1 * 65000, SDS-PAGE) [Trypanosoma brucei brucei]; 65000 Da (alpha,beta, 1 * 61000 + 1 * 65000, SDS-PAGE) [Trypanosoma brucei brucei]
Application: medicine (prime target for development of anticancer therapeutics) [Rattus norvegicus]

Buckner, F.S.; Yokoyama, K.; Nguyen, L.; Grewal, A.; Erdjument-Bromage, H.; Tempst, P.; Strickland, C.L.; Xiao, L.; Van Voorhis, W.C.; Gelb, M.H. Cloning, heterologous expression, and distinct substrate specificity of protein farnesyltransferase from Trypanosoma brucei (2000), J. Biol. Chem., 275, 21870-21876.
Organisms: Trypanosoma brucei brucei
Substrates and products: farnesyl diphosphate + protein-cysteine -> diphosphate + S-farnesyl protein (enzyme prefers Gln and Met at the X position but not Ser, Thr or Cys, which are good substrates for mammalian enzyme)
Source tissue: bloodstream form; procyclic form
Cloning: expression in bloodstream and insect stage parasites, and expression in Escherichia coli

Buckner, F.S.; Eastman, R.T.; Nepomuceno-Silva, J.L.; Speelmon, E.C.; Myler, P.J.; Van Voorhis, W.C.; Yokoyama, K. Cloning, heterologous expression, and substrate specificities of protein farnesyltransferases from Trypanosoma cruzi and Leishmania major (2002), Mol. Biochem. Parasitol., 122, 181-188.
Organisms: Leishmania amazonensis, Leishmania amazonensis LV78, Trypanosoma brucei brucei, Leishmania major, Trypanosoma cruzi
Protein: LMJF_26_1470 (Q8WR00), Q8WR01 (LMJF_26_1470 (Q8WR00): beta-subunit; Q8WR01: alpha-subunit) [Leishmania major]; C3747_56g90 (Q8WR02), PFTA (Q8WR03), PFTA (Q8WR04) (C3747_56g90 (Q8WR02): Tulahuen, beta-subunit; PFTA (Q8WR03): Tulahuen, allelic form II of the alpha-subunit; PFTA (Q8WR04): Tulahuen, allelic form I of the alpha-subunit) [Trypanosoma cruzi]
Substrates and products: farnesyl diphosphate + protein-cysteine -> diphosphate + S-farnesyl protein [Leishmania amazonensis, Leishmania amazonensis LV78]; farnesyl diphosphate + protein-cysteine -> diphosphate + S-farnesyl protein (enzyme prefers Gln and Met at the X position but not Ser, Thr or Cys, which are good substrates for mammalian enzyme) [Trypanosoma brucei brucei, Trypanosoma cruzi, Leishmania major]
Metals and ions: Zn2+ (zinc ion is coordinated by three residues in the beta subunit: Asp-297, Cys-299, and H-362 and a water molecule) [Trypanosoma brucei brucei, Trypanosoma cruzi, Leishmania major]
Source tissue: amastigote [Leishmania major]; epimastigote [Trypanosoma cruzi]; procyclic form [Trypanosoma brucei brucei]; promastigote [Leishmania major]; trypomastigote [Trypanosoma cruzi]
Cloning: coexpression of alpha and beta subunits of enzyme by Sf9 cells infected with a recombinant baculovirus [Trypanosoma brucei brucei, Trypanosoma cruzi, Leishmania major]
Application: medicine [Trypanosoma cruzi]; medicine (enzyme from trypanosomatid parasites are target of anti-trypanosomatid agents because inhibitors of this enzyme are highly toxic to these parasites compared to mammalian cells) [Leishmania amazonensis, Trypanosoma cruzi, Leishmania major]

Fu, H.W.; Beese, L.S.; Casey, P.J. Kinetic analysis of zinc ligand mutants of mammalian protein farnesyltransferase (1998), Biochemistry, 37, 4465-4472.
Organisms: Rattus norvegicus
Substrates and products: farnesyl diphosphate + protein-cysteine -> diphosphate + S-farnesyl protein (prenylation, farnesylation, substrates are Ras, nuclear lamins, transducin gamma subunit, protein substrate motif: Cys-aliphatic-aliphatic-X, X: M, S, Q, A, F)
Metals and ions: Zn2+ (zinc metalloenzyme); Zn2+ (zinc ion is coordinated by three residues in the beta subunit: Asp-297, Cys-299, and H-362 and a water molecule); Zn2+ (zinc plays a major catalytic role in the mechanism of enzyme, zinc seems to activate the cysteine thiol of protein substrate for attack at C-1 of the isoprenoid substrate)
KM: wild-type enzyme and the H362E mutant possess similar Km for H-Ras
kcat: comparison of kcat of wild-type and mutant enzymes
Variants: D297A (beta-subunit, 200fold decrease in kcat); D297N (beta-subunit, 200fold decrease in kcat); H362A (beta-subunit, 50fold decrease in kcat); H362Q (beta-subunit, 500fold decrease in kcat); H362Q (beta-subunit, 15fold decrease in kcat); all five mutant enzymes bind farnesyl diphosphate with similar affinity to that of the wild-type enzyme, indicating that the targeted residues neither directly nor indirectly influence the farnesyl diphosphate binding site, only the wild-type enzyme able to bind zinc, while all five of the mutant enzymes lose this ability
Cloning: wild-type enzyme and mutant enzymes expressed in Escherichia coli
Application: medicine (evidence that inhibitors of enzyme could be effective therapeutic agents in treatment of many human cancers)

Huang, C.c.; Hightower, K.E.; Fierke, C.A. Mechanistic studies of rat protein farnesyltransferase indicate an associative transition state (2000), Biochemistry, 39, 2593-2602.
Organisms: Rattus norvegicus
Reaction and mechanism: farnesyl diphosphate + protein-cysteine = S-farnesyl protein + diphosphate (kinetic mechanism)
Natural substrates and products: farnesyl diphosphate + protein-cysteine -> S-farnesyl protein + diphosphate (process necessary for the subcellular localisation of substrate to the plasma membrane)
Substrates and products: farnesyl diphosphate + protein-cysteine -> diphosphate + S-farnesyl protein (prenylation, farnesylation, substrates are Ras, nuclear lamins, transducin gamma subunit, protein substrate motif: Cys-aliphatic-aliphatic-X, X: M, S, Q, A, F)
Metals and ions: Cd2+ (substitution of the active site zinc with cadmium increases the affinity of the peptide substrate and decreases the rate constant for the chemical step); Mg2+ (magnesium is not required for formation of the thioether product but the presence increases the single-turnover rate constant by several orders of magnitude at saturating enzyme and substrate concentrations); Mg2+ (appears to coordinate the diphosphate moiety of farnesyl diphosphate); a metal-assisted nucleophile is involved in the catalytic mechanism of enzyme; Zn2+ (zinc metalloenzyme)
kcat: comparison of kcat of metal-substituted enzymes, kcat for product formation decreases for C3 fluoromethyl farnesyl diphosphate substrates, paralleling the number of fluorines at the C3 methyl position
Cloning: expression in Escherichia coli
Application: medicine (evidence that inhibitors of enzyme could be effective therapeutic agents in treatment of many human cancers)